Branched-chain-amino-acid aminotransferase, mitochondrial (Branched-chain-amino-acid aminotransferase 1, mitochondrial, BCAT1, UniProt Q93Y32)

Organism: Arabidopsis thaliana
EC: 2.6.1.42

Function
Converts 2-oxo acids to branched-chain amino acids. Acts on leucine, isoleucine and valine (By similarity).

Reactions catalysed
L-Isoleucine + Oxoglutaric acid => L-Glutamic acid + (S)-3-methyl-2-oxopentanoate
L-Leucine + Oxoglutaric acid => L-Glutamic acid + Ketoleucine
L-Valine + Oxoglutaric acid => L-Glutamic acid + α-Ketoisovaleric acid